radil (ZFIN:ZDB-GENE-071206-1)
Organism: Danio rerio
Type: Gene Ontology causal activity model

Annotated activities:
- radil acts causally upstream of or within neural crest cell migration [mutant phenotype: PMID 17704304]